Pathway figure: Schematic view of controlling cancer hallmarks and associated signaling pathway by lncRNAs
Paper: Regulation of Long Non-Coding RNAs by Plant Secondary Metabolites: A Novel Anticancer Therapeutic Approach. Mohammad Reza Kalhori, et al. Cancers (Basel). 2021 Mar;13(6):1274. PMC8001769, F2
Possible Homo sapiens genes, matched automatically to the figure's text: GAS5, HULC, H19, FENDRR, UCA1, MALAT1, GACAT3, MEG3, MIAT, HOTAIR, PRAL, NKILA, SPRY4-IT1, PCAT1, AIR, NORAD, PCGEM1, MTOR, ATM, IGF1R

Caption: A schematic view of controlling cancer hallmarks and associated signaling pathway by lncRNAs.
